MNXR168783: reaction in the MetaNetX namespace

Reaction: FMNH2 + 3,17-dihydroxy-9,10-secoandrost-1,3,5(10)-triene-9-one + O2 = FMN + 3,4,17-trihydroxy-9,10-secoandrost-1,3,5(10)-triene-9-one + H(+) + H2O
Mass and charge balanced.

The same reaction in each source database:
- Rhea 45988: 3,17-dihydroxy-9,10-secoandrost-1,3,5(10)-triene-9-one + FMNH2 + O2 = 3,4,17-trihydroxy-9,10-secoandrost-1,3,5(10)-triene-9-one + FMN + H2O + H(+)
